2,4',5-trichlorobiphenyl
organism not stated, Comparative Toxicogenomics Database, MeSH C015550

Interactions in context:
- 2,4',5-trichlorobiphenyl analog binds to and results in decreased activity of AR protein (PMID 21843587)
- 2,4',5-trichlorobiphenyl analog binds to and results in increased activity of ESR1 protein (PMID 21843587)
- 2,4',5-trichlorobiphenyl analog binds to and results in increased activity of ESR2 protein (PMID 21843587)
